A KEGG ortholog group

## Pathways
- Photosynthesis - antenna proteins (map00196)
- Metabolic pathways (map01100)

## Functional classification
- KEGG Orthology (KO) > Brite Hierarchies > Protein families: metabolism > Photosynthesis proteins
- Photosynthesis proteins > Antenna proteins > Phycobilisome - Cyanobacteria, Red alga [OT] > Phycoerythrin (PE)

This ortholog is CpeT protein.
KEGG ortholog K05383
Symbol: cpeT
